Regulated entity: RPL10
Type: protein
Organism: Homo sapiens
Identifier: P27635
Protein name: Large ribosomal subunit protein uL16

Curated causal relations that act on it:
- PRKCA (Protein kinase C alpha type) acts, with unknown effect, on RPL10.
  Evidence (PMID 9016777; in vitro): QM is phosphorylated by PKC and the extent of phosphorylation by PKC is correlated with the extent of inhibition of binding of QM to c-Jun.
- PRKCA (Protein kinase C alpha type) acts, with unknown effect, on RPL10 by phosphorylation at Ser168 (GRQKIHIsKKWGFTK).
  Evidence (PMID 9016777; in vitro): Moreover, QM is phosphorylated by PKC and the extent of phosphorylation by PKC is correlated with the extent of inhibition of binding of QM to c-Jun.